Paper: PMC4116810
Pathway figure: Bis-N-Heterocyclic Carbene Palladium(IV) Tetrachloride Complexes: Synthesis, Reactivity and Mechanisms of Direct Chlorinations and Oxidations of Organic Substrates
